Automatic matches of the figure's words to Homo sapiens gene names (unchecked): CDK5, CRMP1, GSK3B, PSS
Automatic matches of the figure's words to Mus musculus gene names (unchecked): Cdk5, Crmp1, Loca1, Gsk3b

Caption: How GSK3β phosphorylation is involved with microtubule destabilization. A, an alignment showing the conserved residues (shaded in gray) of the CMBD region of human CRMPs 1–4. Phosphorylation (P) sites (red) by kinases and GSK3β are indicated. B, multiple MT-binding proteins are co-regulated by phosphorylation. Pathways that lead to activation of priming kinases include Sema3A activation of CDK5 () (red) leading to growth cone collapse. The dual-tyrosine-regulated kinase (DYRK) family kinases (yellow) can activate CRMP4 as well as MAP1b (). Local GSK3β activity leads to secondary phosphorylations (in pink) of MAPs, leading to their dissociation from microtubules and instability of the network. As shown, GSK3β can be antagonized by other protein kinases, which phosphorylate Ser-9 and could serve to terminate this pathway. CLASP, CLIP-associated protein; RSK, ribosomal S6 kinase.
Paper: Collapsin Response Mediator Proteins (CRMPs) Are a New Class of Microtubule-associated Protein (MAP) That Selectively Interacts with Assembled Microtubules via a Taxol-sensitive Binding Interaction. Pao-Chun Lin, et al. J Biol Chem. 2011 Dec 2;286(48):41466-41478. PMC3308858, F8
Pathway figure: How GSK3B phosphorylation is involved with microtubule destabilization
